Pathway: gluconeogenesis
Organism: Bacillus thuringiensis (strain Al Hakam)

Class: Carbohydrate biosynthesis

Member: Phosphoenolpyruvate carboxykinase (ATP), gene pckA (BALH_4341), UniProt A0RJZ8, EC 4.1.1.49
  oxaloacetate + ATP = phosphoenolpyruvate + ADP + CO2 [RHEA:18617]
  Cofactors: Mn(2+)
  Location: Cytoplasm
  Evidence for the pathway: by sequence model
Member: Glucose-6-phosphate isomerase, gene pgi (BALH_4440), UniProt A0RK94, EC 5.3.1.9
  alpha-D-glucose 6-phosphate = beta-D-fructose 6-phosphate [RHEA:11816]
  Location: Cytoplasm
  Function: Catalyzes the reversible isomerization of glucose-6-phosphate to fructose-6-phosphate.
  Evidence for the pathway: by sequence model
